NAD
Danio rerio, Comparative Toxicogenomics Database, MeSH D009243

Effects on cell and tissue processes:
- [1-Methyl-4-phenyl-1,2,3,6-tetrahydropyridine affects NAD metabolic process] which results in decreased abundance of NAD, in Embryo, Nonmammalian (PMID 38925209)
- nicotinamide-beta-riboside inhibits the reaction [[1-Methyl-4-phenyl-1,2,3,6-tetrahydropyridine affects NAD metabolic process] which results in decreased abundance of NAD], in Embryo, Nonmammalian (PMID 38925209)
